MNXR173006: reaction in the MetaNetX namespace

Reaction: 6-Deoxo-24-epicathasterone 22-O-sulfate (MNXM1100268) + adenosine 3',5'-bisphosphate (MNXM1103458) = 3'-phosphoadenylyl sulfate (MNXM1104555) + 6-deoxo-24-epicathasterone (MNXM38650)
Not balanced or not checked.
Compounds:
- 6-Deoxo-24-epicathasterone 22-O-sulfate (MNXM1100268; sabiorkM:31340)
- adenosine 3',5'-bisphosphate (MNXM1103458; chebi:58343), C10H11N5O10P2, charge -4, SMILES NC1=NC=NC2=C1N=CN2[C@@H]1O[C@H](COP(=O)([O-])[O-])[C@@H](OP(=O)([O-])[O-])[C@H]1O
- 3'-phosphoadenylyl sulfate (MNXM1104555; chebi:58339), C10H11N5O13P2S, charge -4, SMILES NC1=NC=NC2=C1N=CN2[C@@H]1O[C@H](COP(=O)([O-])OS(=O)(=O)[O-])[C@@H](OP(=O)([O-])[O-])[C@H]1O
- 6-deoxo-24-epicathasterone (MNXM38650; metacycM:CPD-11840), C28H50O2, charge 0, SMILES CC(C)[C@@H](C)C[C@H](O)[C@@H](C)[C@H]1CC[C@H]2[C@@H]3CC[C@H]4C[C@@H](O)CC[C@]4(C)[C@H]3CC[C@]12C
EC numbers: 2.8.2

The same reaction in each source database:
- SABIO-RK 15235: 3'-Phosphoadenylyl sulfate + 6-Deoxo-24-epicathasterone = Adenosine 3',5'-bisphosphate + 6-Deoxo-24-epicathasterone 22-O-sulfate
